triethylenediamine
Rattus norvegicus, Comparative Toxicogenomics Database, MeSH C007306

Interactions in context:
- triethylenediamine inhibits the reaction [Gallic Acid results in increased activity of MGST1 protein] (PMID 19111564)

Effects on cell and tissue processes:
- triethylenediamine inhibits the reaction [Naproxen results in increased membrane lipid catabolic process], in Microsomes, Liver (PMID 7718302)
